Organism: Cibotium schiedei (Mexican tree fern)

Member: Light-independent protochlorophyllide reductase subunit B, gene chlB, UniProt Q32067, EC 1.3.7.7
  chlorophyllide a + oxidized 2[4Fe-4S]-[ferredoxin] + 2 ADP + 2 phosphate = protochlorophyllide a + reduced 2[4Fe-4S]-[ferredoxin] + 2 ATP + 2 H2O [RHEA:28202]
  Cofactors: [4Fe-4S] cluster
  Location: Plastid, chloroplast

Pathway: chlorophyll biosynthesis (light-independent) (porphyrin-containing compound metabolism) in Cibotium schiedei (Mexican tree fern).
